Organism: Arabidopsis thaliana
Source: PlantGSEA

Genes (135):
AT5G55450, AT1G48180, AT3G21950, SBT3.12, AT2G41380, AT1G26530, AT4G14270, AT5G15360, ERS, RHA1B, BGL2, CYP71B23, FTM1, AZI1, AT1G19530, G6PD4, GDU1, AT4G12280, AT3G48640, AT3G26460, AT1G76530, UMAMIT14, GAMMA-VPE, AT2G45220, DUR3,
SIAR1, NAC016, SAG13, AT3G61810, AT2G37870, AT2G33830, AT5G04380, AT5G35940, CW9, JAL22, AT3G05950, CCL, AtkdsA1, FRUCT5, AAP6, IGMT1, AT5G38710, NDP1, AT1G12080, MAP65-5, AT2G28780, SWEET10, AT1G30990, CHR18, AT5G50760,
AT2G21130, AT5G47980, AT5G17100, AT5G47550, scpl31, MEKK3, SEN1, GLP6, AT2G44370, AT3G16700, AAH, AT1G65180, AT1G19960, Hsp70b, AT4G22960, AT1G50950, CHX17, DES1, AT1G62770, LTP3, PLA2A, AT3G29410, AT2G39850, AT5G38020, AT3G62920,
AT4G27050, AT5G20700, AT5G38550, Fes1C, MEE14, AT2G27540, CYP705A22, UGT84A1, AT5G37990, AT5G39520, GLP9, PTR5, LTP4, MLP328, AT5G55570, AT1G34570, OZF2, AT5G19890, AT4G27300, AT1G21010, AT3G23910, AT3G14560, CAX3, AT5G38000, AT1G18980,
AT4G29770, CAT3, ADF5, AT3G45160, PES2, SRG1, AT2G40960, AT2G37750, AT4G14060, UMAMIT29, AT1G02300, AT3G10020, AT4G19430, AT4G31570, RH1, AT1G07740, PDE327, MYB45, JAX1, SP1L2, AT5G45210, NUC-L2, PAM68, AT5G51470, GSTF14,
AT3G48770, APT4, PP2-A9, CORI3, AT1G54120, AT4G19470, AT2G35820, SEP3, AT3G56890, PRR3

Significantly down-regulated (>2 fold and P-value <0.01) genes in 35S::OsTOP6A1 transgenic Arabidopsis plants. (Table S3 PubmedID:18071708)

Set: JAIN_35S-OSTOP6A1-TRANSGENE_DN
Plant productivity is greatly influenced by various environmental stresses, such as high salinity and drought. Earlier, we reported the isolation of topoisomerase 6 homologs from rice and showed that over expression of OsTOP6A3 and OsTOP6B confers abiotic stress tolerance in transgenic Arabidopsis plants. In this study, we have assessed the function of nuclear-localized topoisomerase 6 subunit A homolog, OsTOP6A1, in transgenic Arabidopsis plants. The over expression of OsTOP6A1 in transgenic Arabidopsis plants driven by cauliflower mosaic virus-35S promoter resulted in pleiotropic effects on plant growth and development. The transgenic Arabidopsis plants showed reduced sensitivity to stress hormone, abscisic acid (ABA), and tolerance to high salinity and dehydration at the seed germination; seedling and adult stages as reflected by the percentage of germination, fresh weight of seedlings and leaf senescence assay, respectively. Concomitantly, the expression of many stress-responsive genes was enhanced under various stress conditions in transgenic Arabidopsis plants. Moreover, microarray analysis revealed that the expression of a large number of genes involved in various processes of plant growth and development and stress responses was altered in transgenic plants. Although atSPO11-1, the homolog of OsTOP6A1 in Arabidopsis, has been implicated in meiotic recombination; the present study demonstrates possible additional role of OsTOP6A1 and provides an effective tool for engineering crop plants for tolerance to different environmental stresses.
Authors: Liming Lai and Xijin Ge
Collection: Literature
